Relations of Homo sapiens ST6GAL2-IT1 in Comparative Toxicogenomics Database, through Pathway Commons

ST6GAL2-IT1 is affected by propofol [PMID 35238236].